Tetradecanoylphorbol Acetate (part 7 of 9)
Mus musculus, Comparative Toxicogenomics Database, MeSH D013755

- protocatechuic acid inhibits the reaction [Tetradecanoylphorbol Acetate results in increased activity of RELA protein] (PMID 20026373)
- pterostilbene inhibits the reaction [Tetradecanoylphorbol Acetate affects the localization of RELA protein] (PMID 18551458)
- Resveratrol inhibits the reaction [Tetradecanoylphorbol Acetate affects the localization of RELA protein] (PMID 18551458)
- Resveratrol inhibits the reaction [Tetradecanoylphorbol Acetate results in increased expression of RELA protein] (PMID 16474181)
- Resveratrol inhibits the reaction [Tetradecanoylphorbol Acetate results in increased phosphorylation of RELA protein] (PMID 16474181)
- Tetradecanoylphorbol Acetate affects the localization of and results in increased activity of RELA protein (PMID 16474181)
- [Tetradecanoylphorbol Acetate co-treated with 9,10-Dimethyl-1,2-benzanthracene] results in increased expression of RELA protein (PMID 20043298)
- Tetradecanoylphorbol Acetate results in increased expression of and results in increased activity of RELA protein (PMID 16474181)
- Tetradecanoylphorbol Acetate results in increased localization of and results in increased activity of RELA protein (PMID 19539808)
- Tetradecanoylphorbol Acetate results in increased phosphorylation of and affects the localization of RELA protein (PMID 22542552)
- [Tetradecanoylphorbol Acetate co-treated with [Cadmium Chloride results in increased abundance of Cadmium]] affects the expression of RESP18 mRNA (PMID 31904401)
- [Tetradecanoylphorbol Acetate co-treated with [Cadmium Chloride results in increased abundance of Cadmium]] affects the expression of RGCC mRNA (PMID 31904401)
- [Tetradecanoylphorbol Acetate co-treated with [Cadmium Chloride results in increased abundance of Cadmium]] affects the expression of RPE65 mRNA (PMID 31904401)
- [Methylnitronitrosoguanidine co-treated with Tetradecanoylphorbol Acetate] results in increased expression of RPL7 mRNA (PMID 19840844)
- [Methylnitronitrosoguanidine co-treated with Tetradecanoylphorbol Acetate] results in increased expression of RPS11 mRNA (PMID 19840844)
- [Methylnitronitrosoguanidine co-treated with Tetradecanoylphorbol Acetate] results in increased expression of RPS20 mRNA (PMID 19840844)
- Plant Extracts inhibits the reaction [Tetradecanoylphorbol Acetate results in increased phosphorylation of RPS6 protein] (PMID 18245498)
- Quercetin inhibits the reaction [Tetradecanoylphorbol Acetate results in increased phosphorylation of RPS6 protein] (PMID 18245498)
- myricetin inhibits the reaction [Tetradecanoylphorbol Acetate results in increased phosphorylation of RPS6KA1 protein] (PMID 17693661)
- SB 203580 promotes the reaction [Tetradecanoylphorbol Acetate results in increased phosphorylation of and results in increased activity of RPS6KB1 protein] (PMID 10993886)
- Sodium Salicylate inhibits the reaction [SB 203580 promotes the reaction [Tetradecanoylphorbol Acetate results in increased phosphorylation of and results in increased activity of RPS6KB1 protein]] (PMID 10993886)
- Sodium Salicylate inhibits the reaction [Tetradecanoylphorbol Acetate results in increased phosphorylation of and results in increased activity of RPS6KB1 protein] (PMID 10993886)
- Tetradecanoylphorbol Acetate results in increased phosphorylation of and results in increased activity of RPS6KB1 protein (PMID 10993886)
- [Tetradecanoylphorbol Acetate co-treated with [Cadmium Chloride results in increased abundance of Cadmium]] affects the expression of RSPO3 mRNA (PMID 31904401)
- [Tetradecanoylphorbol Acetate co-treated with [Cadmium Chloride results in increased abundance of Cadmium]] affects the expression of RTP4 mRNA (PMID 31904401)
- TGFB1 affects the reaction [Tetradecanoylphorbol Acetate results in increased expression of S100A8 mRNA] (PMID 20172950)
- TGFB1 affects the reaction [Tetradecanoylphorbol Acetate results in increased expression of S100A9 mRNA] (PMID 20172950)
- SGA 360 inhibits the reaction [Tetradecanoylphorbol Acetate results in increased expression of SAA3 mRNA] (PMID 20423157)
- [Tetradecanoylphorbol Acetate co-treated with [Cadmium Chloride results in increased abundance of Cadmium]] affects the expression of SCRN1 mRNA (PMID 31904401)
- [Methylnitronitrosoguanidine co-treated with Tetradecanoylphorbol Acetate] results in increased expression of SEC61G mRNA (PMID 19840844)
- [Methylnitronitrosoguanidine co-treated with Tetradecanoylphorbol Acetate] results in decreased expression of SELENOP mRNA (PMID 19840844)
- SELENOS affects the reaction [Tetradecanoylphorbol Acetate results in increased secretion of TNF protein] (PMID 16227999)
- SERPINB2 affects the susceptibility to Tetradecanoylphorbol Acetate (PMID 16044405)
- [sodium arsenite co-treated with Tetradecanoylphorbol Acetate] results in increased expression of SERPINE1 mRNA (PMID 16368122)
- [sodium arsenite co-treated with Tetradecanoylphorbol Acetate] results in increased expression of SERPINE1 protein (PMID 16368122)
- [Methylcholanthrene co-treated with Tetradecanoylphorbol Acetate] results in decreased expression of SFRP1 mRNA (PMID 23519560)
- [Methylcholanthrene co-treated with Tetradecanoylphorbol Acetate] results in decreased expression of SFRP2 mRNA (PMID 23519560)
- [Tetradecanoylphorbol Acetate co-treated with [Cadmium Chloride results in increased abundance of Cadmium]] affects the expression of SFRP2 mRNA (PMID 31904401)
- [Methylcholanthrene co-treated with Tetradecanoylphorbol Acetate] results in decreased expression of SFTPD mRNA (PMID 23519560)
- [Tetradecanoylphorbol Acetate co-treated with [Cadmium Chloride results in increased abundance of Cadmium]] affects the expression of SLC17A3 mRNA (PMID 31904401)
- [Tetradecanoylphorbol Acetate co-treated with [Cadmium Chloride results in increased abundance of Cadmium]] affects the expression of SLC35F1 mRNA (PMID 31904401)
- [Tetradecanoylphorbol Acetate co-treated with [Cadmium Chloride results in increased abundance of Cadmium]] affects the expression of SLIT3 mRNA (PMID 31904401)
- Tetradecanoylphorbol Acetate results in increased expression of and affects the localization of SMAD2 protein (PMID 20172950)
- Tetradecanoylphorbol Acetate results in increased expression of and results in increased phosphorylation of SMAD2 protein (PMID 20172950)
- TGFB1 affects the reaction [Tetradecanoylphorbol Acetate results in increased expression of and affects the localization of SMAD2 protein] (PMID 20172950)
- TGFB1 affects the reaction [Tetradecanoylphorbol Acetate results in increased expression of and results in increased phosphorylation of SMAD2 protein] (PMID 20172950)
- TGFB1 affects the reaction [Tetradecanoylphorbol Acetate results in increased expression of SMAD2 protein] (PMID 20172950)
- TGFB1 promotes the reaction [Tetradecanoylphorbol Acetate affects the localization of SMAD2 protein modified form] (PMID 20172950)
- corosolic acid inhibits the reaction [Tetradecanoylphorbol Acetate results in increased methylation of SMAD3 gene] (PMID 32135139)
- [Tetradecanoylphorbol Acetate co-treated with [Cadmium Chloride results in increased abundance of Cadmium]] affects the expression of SMPDL3A mRNA (PMID 31904401)
- [decursin co-treated with Tetradecanoylphorbol Acetate] results in increased expression of SOD1 protein (PMID 31351099)
- [decursin co-treated with Tetradecanoylphorbol Acetate] results in increased expression of SOD2 protein (PMID 31351099)
- SOD2 protein inhibits the reaction [[Tetradecanoylphorbol Acetate co-treated with 9,10-Dimethyl-1,2-benzanthracene] results in increased abundance of 4-hydroxy-2-nonenal] (PMID 11507057)
- SOD2 protein results in decreased susceptibility to [Tetradecanoylphorbol Acetate co-treated with 9,10-Dimethyl-1,2-benzanthracene] (PMID 11507057)
- [Tetradecanoylphorbol Acetate co-treated with [Cadmium Chloride results in increased abundance of Cadmium]] affects the expression of SORL1 mRNA (PMID 31904401)
- [Methylcholanthrene co-treated with Tetradecanoylphorbol Acetate] results in decreased expression of SOX17 mRNA (PMID 23519560)
- [Tetradecanoylphorbol Acetate co-treated with [Cadmium Chloride results in increased abundance of Cadmium]] affects the expression of SP110 mRNA (PMID 31904401)
- [Tetradecanoylphorbol Acetate co-treated with [Cadmium Chloride results in increased abundance of Cadmium]] affects the expression of SPEER2 mRNA (PMID 31904401)
- [Methylnitronitrosoguanidine co-treated with Tetradecanoylphorbol Acetate] results in increased expression of SPP1 mRNA (PMID 19840844)
- [Tetradecanoylphorbol Acetate co-treated with [Cadmium Chloride results in increased abundance of Cadmium]] affects the expression of SPP1 mRNA (PMID 31904401)
- corosolic acid inhibits the reaction [Tetradecanoylphorbol Acetate results in increased expression of SPRR2H mRNA] (PMID 32135139)
- corosolic acid analog inhibits the reaction [Tetradecanoylphorbol Acetate results in increased phosphorylation of SRC protein] (PMID 26513295)
- corosolic acid inhibits the reaction [Tetradecanoylphorbol Acetate results in increased phosphorylation of SRC protein] (PMID 26513295)
- maslinic acid analog inhibits the reaction [Tetradecanoylphorbol Acetate results in increased phosphorylation of SRC protein] (PMID 26513295)
- maslinic acid inhibits the reaction [Tetradecanoylphorbol Acetate results in increased phosphorylation of SRC protein] (PMID 26513295)
- Resveratrol inhibits the reaction [Tetradecanoylphorbol Acetate results in increased expression of SRC] (PMID 26100520)
- Resveratrol promotes the reaction [Ursolic Acid inhibits the reaction [Tetradecanoylphorbol Acetate results in increased expression of SRC]] (PMID 26100520)
- Ursolic Acid inhibits the reaction [Tetradecanoylphorbol Acetate results in increased expression of SRC] (PMID 26100520)
- Ursolic Acid promotes the reaction [Resveratrol inhibits the reaction [Tetradecanoylphorbol Acetate results in increased expression of SRC]] (PMID 26100520)
- bisindolylmaleimide I inhibits the reaction [Tetradecanoylphorbol Acetate promotes the reaction [Bucladesine results in increased expression of STAR mRNA]] (PMID 19282384)
- bisindolylmaleimide I inhibits the reaction [Tetradecanoylphorbol Acetate promotes the reaction [Bucladesine results in increased expression of STAR protein]] (PMID 19282384)
- bisindolylmaleimide I inhibits the reaction [Tetradecanoylphorbol Acetate results in increased expression of STAR mRNA] (PMID 19282384)
- bisindolylmaleimide I inhibits the reaction [Tetradecanoylphorbol Acetate results in increased expression of STAR protein] (PMID 18787026, 19282384)
- GFX 109203x inhibits the reaction [Tetradecanoylphorbol Acetate promotes the reaction [Bucladesine results in increased expression of and results in increased phosphorylation of STAR protein]] (PMID 18755854)
- GFX 109203x inhibits the reaction [Tetradecanoylphorbol Acetate results in increased expression of STAR protein] (PMID 18755854)
- N-(2-(4-bromocinnamylamino)ethyl)-5-isoquinolinesulfonamide inhibits the reaction [Tetradecanoylphorbol Acetate promotes the reaction [Bucladesine results in increased expression of and results in increased phosphorylation of STAR protein]] (PMID 18755854)
- N-(2-(4-bromocinnamylamino)ethyl)-5-isoquinolinesulfonamide inhibits the reaction [Tetradecanoylphorbol Acetate results in increased expression of STAR protein] (PMID 18755854)
- Tetradecanoylphorbol Acetate promotes the reaction [Bucladesine results in increased expression of and results in increased phosphorylation of STAR mRNA] (PMID 21047949)
- Tetradecanoylphorbol Acetate promotes the reaction [Bucladesine results in increased expression of and results in increased phosphorylation of STAR protein] (PMID 18755854, 19282384, 21047949)
- Tetradecanoylphorbol Acetate promotes the reaction [[Bucladesine results in increased expression of and results in increased phosphorylation of STAR protein] which results in increased abundance of Progesterone] (PMID 19282384)
- Tetradecanoylphorbol Acetate promotes the reaction [Bucladesine results in increased expression of STAR mRNA] (PMID 19282384)
- Tetradecanoylphorbol Acetate promotes the reaction [Bucladesine results in increased expression of STAR protein] (PMID 19282384)
- Tetradecanoylphorbol Acetate promotes the reaction [Bucladesine results in increased phosphorylation of STAR protein] (PMID 19282384)
- [Tetradecanoylphorbol Acetate results in increased expression of and results in increased phosphorylation of STAR protein] which results in increased abundance of Progesterone (PMID 21047949)
- [Tetradecanoylphorbol Acetate results in increased expression of STAR protein] which results in increased abundance of Progesterone (PMID 18787026, 19282384)
- U 0126 inhibits the reaction [Tetradecanoylphorbol Acetate promotes the reaction [Bucladesine results in increased phosphorylation of STAR protein]] (PMID 19282384)
- U 0126 inhibits the reaction [Tetradecanoylphorbol Acetate results in increased phosphorylation of STAR protein] (PMID 19282384)
- bisindolylmaleimide I inhibits the reaction [Tetradecanoylphorbol Acetate results in increased phosphorylation of and affects the localization of STAT3 protein] (PMID 24496235)
- corosolic acid analog inhibits the reaction [Tetradecanoylphorbol Acetate results in increased phosphorylation of STAT3 protein] (PMID 26513295)
- corosolic acid inhibits the reaction [Tetradecanoylphorbol Acetate results in increased phosphorylation of STAT3 protein] (PMID 26513295)
- maslinic acid analog inhibits the reaction [Tetradecanoylphorbol Acetate results in increased phosphorylation of STAT3 protein] (PMID 26513295)
- maslinic acid inhibits the reaction [Tetradecanoylphorbol Acetate results in increased phosphorylation of STAT3 protein] (PMID 26513295)
- Phycocyanin inhibits the reaction [Tetradecanoylphorbol Acetate results in increased phosphorylation of STAT3 protein] (PMID 22986104)
- Resveratrol inhibits the reaction [Tetradecanoylphorbol Acetate results in increased expression of STAT3] (PMID 26100520)
- Resveratrol promotes the reaction [Ursolic Acid inhibits the reaction [Tetradecanoylphorbol Acetate results in increased expression of STAT3]] (PMID 26100520)
- Tetradecanoylphorbol Acetate results in increased phosphorylation of and affects the localization of STAT3 protein (PMID 24496235)
- Ursolic Acid inhibits the reaction [Tetradecanoylphorbol Acetate results in increased expression of STAT3] (PMID 26100520)
- Ursolic Acid promotes the reaction [Resveratrol inhibits the reaction [Tetradecanoylphorbol Acetate results in increased expression of STAT3]] (PMID 26100520)
- corosolic acid analog inhibits the reaction [Tetradecanoylphorbol Acetate results in decreased phosphorylation of STK11 protein] (PMID 26513295)
- corosolic acid inhibits the reaction [Tetradecanoylphorbol Acetate results in decreased phosphorylation of STK11 protein] (PMID 26513295)
- maslinic acid analog inhibits the reaction [Tetradecanoylphorbol Acetate results in decreased phosphorylation of STK11 protein] (PMID 26513295)
- maslinic acid inhibits the reaction [Tetradecanoylphorbol Acetate results in decreased phosphorylation of STK11 protein] (PMID 26513295)
- [Methylnitronitrosoguanidine co-treated with Tetradecanoylphorbol Acetate] results in increased expression of SUMO2 mRNA (PMID 19840844)
- [Methylnitronitrosoguanidine co-treated with Tetradecanoylphorbol Acetate] results in increased expression of SYN1 mRNA (PMID 19840844)
- corosolic acid inhibits the reaction [Tetradecanoylphorbol Acetate results in increased methylation of TASP1 gene] (PMID 32135139)
- lactacystin inhibits the reaction [[Tetradecanoylphorbol Acetate co-treated with Ionomycin] results in increased expression of TBX21 mRNA] (PMID 22398747)
- [Tetradecanoylphorbol Acetate co-treated with Ionomycin] results in increased expression of TBX21 mRNA (PMID 22398747)
- GW280264X inhibits the reaction [Tetradecanoylphorbol Acetate results in increased secretion of TGFA protein] (PMID 28703301)
- Tetradecanoylphorbol Acetate results in increased cleavage of and results in increased secretion of TGFA protein (PMID 15066986)
- 4-(5-benzo(1,3)dioxol-5-yl-4-pyridin-2-yl-1H-imidazol-2-yl)benzamide inhibits the reaction [Tetradecanoylphorbol Acetate results in increased activity of TGFB1 protein] (PMID 20852150)
- Resveratrol inhibits the reaction [Tetradecanoylphorbol Acetate results in increased expression of TGFB1 mRNA] (PMID 10381133)
- TGFB1 affects the susceptibility to Tetradecanoylphorbol Acetate (PMID 20172950)
- Phycocyanin inhibits the reaction [Tetradecanoylphorbol Acetate results in decreased expression of TGM2 mRNA] (PMID 22986104)
- Phycocyanin inhibits the reaction [Tetradecanoylphorbol Acetate results in decreased expression of TGM2 protein] (PMID 22986104)
- [Tetradecanoylphorbol Acetate co-treated with [Cadmium Chloride results in increased abundance of Cadmium]] affects the expression of TGTP2 mRNA (PMID 31904401)
- [Tetradecanoylphorbol Acetate co-treated with [Cadmium Chloride results in increased abundance of Cadmium]] affects the expression of THBD mRNA (PMID 31904401)
- [Methylnitronitrosoguanidine co-treated with Tetradecanoylphorbol Acetate] results in decreased expression of THBS1 mRNA (PMID 19840844)
- [Methylcholanthrene co-treated with Tetradecanoylphorbol Acetate] results in decreased expression of THBS2 mRNA (PMID 23519560)
- [Methylnitronitrosoguanidine co-treated with Tetradecanoylphorbol Acetate] results in decreased expression of THBS2 mRNA (PMID 19840844)
- [Tetradecanoylphorbol Acetate co-treated with [Cadmium Chloride results in increased abundance of Cadmium]] affects the expression of THY1 mRNA (PMID 31904401)
- [Methylnitronitrosoguanidine co-treated with Tetradecanoylphorbol Acetate] results in decreased expression of TIMP2 mRNA (PMID 19840844)
- 12-acetoxyhawtriwaic acid lactone inhibits the reaction [Tetradecanoylphorbol Acetate results in increased expression of TNF protein] (PMID 18670081)
- [9,10-Dimethyl-1,2-benzanthracene co-treated with Tetradecanoylphorbol Acetate] results in increased expression of TNF protein (PMID 32662567)
- beta-elemene inhibits the reaction [[9,10-Dimethyl-1,2-benzanthracene co-treated with Tetradecanoylphorbol Acetate] results in increased expression of TNF protein] (PMID 32662567)
- bolinaquinone inhibits the reaction [Tetradecanoylphorbol Acetate results in increased expression of TNF protein] (PMID 12604694)
- caffeic acid inhibits the reaction [Tetradecanoylphorbol Acetate results in increased secretion of TNF protein] (PMID 22036979)
- Cannabidiol analog inhibits the reaction [Tetradecanoylphorbol Acetate results in increased expression of TNF protein] (PMID 30796934)
- centipedic acid inhibits the reaction [Tetradecanoylphorbol Acetate results in increased expression of TNF protein] (PMID 18670081)
- Clofibrate inhibits the reaction [Tetradecanoylphorbol Acetate results in increased expression of TNF protein] (PMID 11851881)
- Curcumin inhibits the reaction [Tetradecanoylphorbol Acetate results in increased expression of TNF mRNA] (PMID 12086399)
- decursin inhibits the reaction [Tetradecanoylphorbol Acetate results in increased expression of TNF protein] (PMID 31351099)
- Dexamethasone inhibits the reaction [Tetradecanoylphorbol Acetate results in increased expression of TNF protein] (PMID 29458014)
- Dimaprit inhibits the reaction [[Tetradecanoylphorbol Acetate co-treated with Ionomycin] results in increased expression of TNF protein] (PMID 19277450)
- Eugenol inhibits the reaction [[Tetradecanoylphorbol Acetate co-treated with 9,10-Dimethyl-1,2-benzanthracene] results in increased secretion of TNF protein] (PMID 20043298)
- Famotidine inhibits the reaction [Dimaprit inhibits the reaction [[Tetradecanoylphorbol Acetate co-treated with Ionomycin] results in increased expression of TNF protein]] (PMID 19277450)
- [Genistein co-treated with daidzein] inhibits the reaction [Tetradecanoylphorbol Acetate results in increased expression of TNF protein] (PMID 22981962)
- geraniol inhibits the reaction [Tetradecanoylphorbol Acetate results in increased expression of TNF protein] (PMID 23399806)
- ginsenoside Re metabolite inhibits the reaction [Tetradecanoylphorbol Acetate results in increased expression of TNF mRNA] (PMID 16557482)
- ginsenoside Rh1 inhibits the reaction [Tetradecanoylphorbol Acetate results in increased expression of TNF mRNA] (PMID 16557482)
- Histamine inhibits the reaction [[Tetradecanoylphorbol Acetate co-treated with Ionomycin] results in increased expression of TNF protein] (PMID 19277450)
- Indomethacin inhibits the reaction [Tetradecanoylphorbol Acetate results in increased expression of TNF protein] (PMID 12604694)
- lactacystin inhibits the reaction [[Tetradecanoylphorbol Acetate co-treated with Ionomycin] results in increased expression of TNF mRNA] (PMID 22398747)
- [Tetradecanoylphorbol Acetate co-treated with 9,10-Dimethyl-1,2-benzanthracene] results in increased secretion of TNF protein (PMID 20043298)
- [Tetradecanoylphorbol Acetate co-treated with Ionomycin] results in increased expression of TNF mRNA (PMID 22398747)
- [Tetradecanoylphorbol Acetate co-treated with Ionomycin] results in increased expression of TNF protein (PMID 19277450)
- Tetradecanoylphorbol Acetate inhibits the reaction [2-amino-1-methyl-6-phenylimidazo(4,5-b)pyridine inhibits the reaction [lipoteichoic acid results in increased expression of and results in increased secretion of TNF protein]] (PMID 18845389)
- yakuchinone-A inhibits the reaction [Tetradecanoylphorbol Acetate results in increased expression of TNF mRNA] (PMID 12086399)
- yakuchinone-A inhibits the reaction [Tetradecanoylphorbol Acetate results in increased expression of TNF protein] (PMID 12201673)
- yakuchinone B inhibits the reaction [Tetradecanoylphorbol Acetate results in increased expression of TNF mRNA] (PMID 12086399)
- yakuchinone B inhibits the reaction [Tetradecanoylphorbol Acetate results in increased expression of TNF protein] (PMID 12201673)
- [Tetradecanoylphorbol Acetate co-treated with Benzo(a)pyrene co-treated with Particulate Matter] results in increased expression of TNFRSF21 mRNA (PMID 18353537)
- chelerythrine inhibits the reaction [Tetradecanoylphorbol Acetate results in increased phosphorylation of TNNI3 protein] (PMID 12003851)
- chelerythrine inhibits the reaction [Tetradecanoylphorbol Acetate results in increased phosphorylation of TNNT2 protein] (PMID 12003851)
- [Methylnitronitrosoguanidine co-treated with Tetradecanoylphorbol Acetate] results in increased expression of TOP2A mRNA (PMID 19840844)
- [Tetradecanoylphorbol Acetate co-treated with [Cadmium Chloride results in increased abundance of Cadmium]] affects the expression of TRNP1 mRNA (PMID 31904401)
- Tetradecanoylphorbol Acetate results in increased phosphorylation of and affects the activity of TRPV1 protein (PMID 19553475)
- TRPV1 results in decreased susceptibility to [Capsaicin co-treated with Tetradecanoylphorbol Acetate] (PMID 20660715)
- FK3453 inhibits the reaction [Tetradecanoylphorbol Acetate results in increased expression of TSLP protein] (PMID 35717073)
- lithol rubine BCA analog promotes the reaction [Tetradecanoylphorbol Acetate results in increased expression of TSLP mRNA] (PMID 29462589)
- lithol rubine BCA analog promotes the reaction [Tetradecanoylphorbol Acetate results in increased secretion of TSLP protein] (PMID 29462589)
- lithol rubine BCA promotes the reaction [Tetradecanoylphorbol Acetate results in increased expression of TSLP mRNA] (PMID 29462589)
- lithol rubine BCA promotes the reaction [Tetradecanoylphorbol Acetate results in increased secretion of TSLP protein] (PMID 29462589)
- [Methylnitronitrosoguanidine co-treated with Tetradecanoylphorbol Acetate] results in decreased expression of TTC3 mRNA (PMID 19840844)
- [Methylnitronitrosoguanidine co-treated with Tetradecanoylphorbol Acetate] results in increased expression of TXN1 mRNA (PMID 19840844)
- [[9,10-Dimethyl-1,2-benzanthracene co-treated with Tetradecanoylphorbol Acetate] co-treated with argemone oil] results in decreased activity of TYR protein (PMID 20691676)
- [9,10-Dimethyl-1,2-benzanthracene co-treated with [Tetradecanoylphorbol Acetate co-treated with argemone oil]] results in decreased activity of TYR protein (PMID 20691676)
- [[9,10-Dimethyl-1,2-benzanthracene co-treated with Tetradecanoylphorbol Acetate] co-treated with sanguinarine] results in decreased activity of TYR protein (PMID 20691676)
- [9,10-Dimethyl-1,2-benzanthracene co-treated with [Tetradecanoylphorbol Acetate co-treated with sanguinarine]] results in decreased activity of TYR protein (PMID 20691676)
- [9,10-Dimethyl-1,2-benzanthracene co-treated with Tetradecanoylphorbol Acetate] results in decreased activity of TYR protein (PMID 20691676)
- [Methylnitronitrosoguanidine co-treated with Tetradecanoylphorbol Acetate] results in decreased expression of UBC mRNA (PMID 19840844)
- [maslinic acid analog co-treated with Tetradecanoylphorbol Acetate] results in increased phosphorylation of ULK1 protein (PMID 26513295)
- corosolic acid inhibits the reaction [Tetradecanoylphorbol Acetate results in increased methylation of URI1 gene] (PMID 32135139)
- [Tetradecanoylphorbol Acetate co-treated with [Cadmium Chloride results in increased abundance of Cadmium]] affects the expression of USP18 mRNA (PMID 31904401)
- augustic acid inhibits the reaction [Tetradecanoylphorbol Acetate results in increased expression of VEGFA mRNA] (PMID 26513295)
- corosolic acid analog inhibits the reaction [Tetradecanoylphorbol Acetate results in increased expression of VEGFA mRNA] (PMID 26513295)
- corosolic acid inhibits the reaction [Tetradecanoylphorbol Acetate results in increased expression of VEGFA mRNA] (PMID 26513295)
- maslinic acid inhibits the reaction [Tetradecanoylphorbol Acetate results in increased expression of VEGFA mRNA] (PMID 26513295)
- [Norepinephrine co-treated with Tetradecanoylphorbol Acetate] results in increased expression of VEGFA mRNA (PMID 10788502)
- Tetradecanoylphorbol Acetate promotes the reaction [Tetrachlorodibenzodioxin results in increased expression of VEGFA mRNA] (PMID 19063610)
- morusin inhibits the reaction [Tetradecanoylphorbol Acetate results in increased expression of VIM protein] (PMID 28108223)
- [sodium arsenite results in increased susceptibility to [9,10-Dimethyl-1,2-benzanthracene co-treated with Tetradecanoylphorbol Acetate]] which results in increased expression of VIM protein (PMID 35364107)
- [Methylcholanthrene co-treated with Tetradecanoylphorbol Acetate] results in decreased expression of VIT mRNA (PMID 23519560)
- VSNL1 protein results in decreased susceptibility to [9,10-Dimethyl-1,2-benzanthracene co-treated with Tetradecanoylphorbol Acetate] (PMID 20419170)
- VSNL1 protein results in decreased susceptibility to Tetradecanoylphorbol Acetate (PMID 20419170)
